Regulon: TPP regulon
Species: Campylobacter lari RM2100
Database: RegPrecise 3
Biological process: Riboflavin biosynthesis
Effector: Thiamine pyrophosphate
Regulator family: RF00059
Regulog: TPP - Campylobacteraceae
Regulator type: RNA regulatory element
Size: 5 genes in 2 operons
Method: comparative genomics reconstruction; positions are relative to the first gene's start codon

Regulated operons:
Operon thiC
  Element: TTGCATAAATGACGG... at -155 (score 53.7)
  thiC (Cla_1025): Thiamine biosynthesis protein ThiC
Operon thiD-thiM-thiE-hemD
  Element: TTTTAGCCAATGGGG... at -118 (score 22.4)
  thiD (Cla_1124): Phosphomethylpyrimidine kinase (EC 2.7.4.7)
  thiM (Cla_1123): Hydroxyethylthiazole kinase (EC 2.7.1.50)
  thiE (Cla_1122): Thiamin-phosphate pyrophosphorylase (EC 2.5.1.3)
  hemD (Cla_1121): Uroporphyrinogen-III synthase (EC 4.2.1.75)
